RHEA:74551: L-seryl-tRNA(Ser) + H2O = tRNA(Ser) + L-serine

Left side:
- L-seryl-tRNA(Ser): GENERIC:9703; reactive part 3'-(L-seryl)adenylyl group (CHEBI:78533)
- H2O [water]: CHEBI:15377; formula H2O, charge 0; SMILES O
Right side:
- tRNA(Ser): GENERIC:9669; reactive part AMP 3'-end residue (CHEBI:78442)
- L-serine [L-serine zwitterion]: CHEBI:33384; formula C3H7NO3, charge 0; SMILES [NH3+][C@@H](CO)C(=O)[O-]
Reaction SMILES (left to right): *P(=O)([O-])OC[C@H]1O[C@@H](N2C=NC3=C2N=CN=C3N)[C@H](O)[C@@H]1OC(=O)[C@@H](N)CO.[H]O[H]>>*P(=O)([O-])OC[C@H]1O[C@@H](N2C=NC3=C(N)N=CN=C32)[C@H](O)[C@@H]1O.[NH3+][C@@H](CO)C(=O)[O-]
Status: approved, chemically balanced.

Enzymes curated in Swiss-Prot (1 proteins, 1 organisms):
- Escherichia coli (strain K12): proXp-y, Multifunctional Ser/Thr-tRNA deacylase ProXp-y (P64483; physiological direction left-to-right; experimental; PMID:25918376)

Literature: PMID:25918376
